L-isoleucine biosynthesis in Mycobacterium sp. (strain JLS)

Class: Amino-acid biosynthesis

Sub-pathway: L-isoleucine from 2-oxobutanoate
Step 2 of 4: Ketol-acid reductoisomerase (NADP(+)), gene ilvC (Mjls_1888), UniProt A3PXP9, EC 1.1.1.86
  (2R)-2,3-dihydroxy-3-methylbutanoate + NADP(+) = (2S)-2-acetolactate + NADPH + H(+) [RHEA:22068]
  (2R,3R)-2,3-dihydroxy-3-methylpentanoate + NADP(+) = (S)-2-ethyl-2-hydroxy-3-oxobutanoate + NADPH + H(+) [RHEA:13493]
  Cofactors: Mg(2+)
  Function: Involved in the biosynthesis of branched-chain amino acids (BCAA). Catalyzes an alkyl-migration followed by a ketol-acid reduction of (S)-2-acetolactate (S2AL) to yield (R)-2,3-dihydroxy-isovalerate. In the isomerase reaction, S2AL is rearranged via a Mg-dependent methyl migration to produce 3-hydroxy-3-methyl-2-ketobutyrate (HMKB). In the reductase reaction, this 2-ketoacid undergoes a metal-dependent reduction by NADPH to yield (R)-2,3-dihydroxy-isovalerate.
  Evidence for the pathway: by sequence model
Step 3 of 4: Dihydroxy-acid dehydratase, gene ilvD (Mjls_0136), UniProt A3PSS2, EC 4.2.1.9
  (2R)-2,3-dihydroxy-3-methylbutanoate => 3-methyl-2-oxobutanoate + H2O [RHEA:24809]
  (2R,3R)-2,3-dihydroxy-3-methylpentanoate => (S)-3-methyl-2-oxopentanoate + H2O [RHEA:27694]
  Cofactors: [2Fe-2S] cluster, Mg(2+)
  Function: Functions in the biosynthesis of branched-chain amino acids. Catalyzes the dehydration of (2R,3R)-2,3-dihydroxy-3-methylpentanoate (2,3-dihydroxy-3-methylvalerate) into 2-oxo-3-methylpentanoate (2-oxo-3-methylvalerate) and of (2R)-2,3-dihydroxy-3-methylbutanoate (2,3-dihydroxyisovalerate) into 2-oxo-3-methylbutanoate (2-oxoisovalerate), the penultimate precursor to L-isoleucine and L-valine, respectively.
  Evidence for the pathway: by sequence model
